MNXR150823: reaction in the MetaNetX namespace

Reaction: terpendole J (MNXM1100327) + H(+) (MNXM1) + O2 (MNXM735438) + NADPH (MNXM738702) = terpendole C (MNXM1100328) + NADP(+) (MNXM5) + 2 H2O (WATER)
Mass and charge balanced.
EC numbers: 1.14.21.-

The same reaction in each source database:
- KEGG R10381: Terpendole J + NADPH + Oxygen + H+ <=> Terpendole C + NADP+ + 2 H2O
- ModelSEED rxn40196: NADPH + O2 + H+ + Terpendole J = 2 H2O + NADP + Terpendole C
